PFKFB3‐Inhibitor 3PO‐Mediated Glycolytic Reprogramming Promotes Inflammatory Dental Pulp Repair: An In Vitro and In Vivo Study
PFKFB3‐Inhibitor 3PO‐Mediated Glycolytic Reprogramming Promotes Inflammatory Dental Pulp Repair: An In Vitro and In Vivo Study. Yanqiang Zhao, et al. Int Endod J. 2025 Aug 11;58(12). PMC12620336, F8

PFKFB3 inhibitor 3PO‐mediated glycolytic reprogramming facilitates inflammatory dental pulp repair via AMPK/SIRT1/PGC‐1α/NF‐κB and AMPK/m‐TOR/NF‐κB signalling pathways
